sterol 14alpha-demethylase
Rhea reaction RHEA:25286

Enzyme classification: EC 1.14.14.154, sterol 14alpha-demethylase
Equation: lanosterol + 3 reduced [NADPH--hemoprotein reductase] + 3 O2 = 4,4-dimethyl-5alpha-cholesta-8,14,24-trien-3beta-ol + formate + 3 oxidized [NADPH--hemoprotein reductase] + 4 H2O + 4 H(+)
Participants:
- lanosterol: CHEBI:16521; formula C30H50O, charge 0; SMILES CC(C)=CCC[C@@H](C)[C@H]1CC[C@@]2(C)C3=C(CC[C@]12C)[C@@]1(C)CC[C@H](O)C(C)(C)[C@@H]1CC3
- 3 x reduced [NADPH--hemoprotein reductase]: GENERIC:11964; reactive part FMNH2 (CHEBI:57618)
- 3 x O2 [dioxygen]: CHEBI:15379; formula O2, charge 0; SMILES O=O
- 4,4-dimethyl-5alpha-cholesta-8,14,24-trien-3beta-ol [4,4-dimethyl-5α-cholesta-8,14,24-trien-3β-ol]: CHEBI:17813; formula C29H46O, charge 0; SMILES CC(C)=CCC[C@@H](C)[C@H]1CC=C2C3=C(CC[C@@]21C)[C@@]1(C)CC[C@H](O)C(C)(C)[C@@H]1CC3
- formate: CHEBI:15740; formula CHO2, charge -1; SMILES O=C[O-]
- 3 x oxidized [NADPH--hemoprotein reductase]: GENERIC:11965; reactive part FMN (CHEBI:58210)
- 4 x H2O [water]: CHEBI:15377; formula H2O, charge 0; SMILES O
- 4 x H(+) [hydron]: CHEBI:15378; formula H, charge 1; SMILES [H+]
Reaction SMILES (left to right): [H][C@@]12CCC3=C(CC[C@@]4(C)[C@@]3(C)CC[C@]4([H])[C@H](C)CCC=C(C)C)[C@@]1(C)CC[C@H](O)C2(C)C.CC1=C(C)C=C2C(=C1)NC1=C(NC(=O)NC1=O)N2C[C@H](O)[C@H](O)[C@H](O)COP(=O)([O-])[O-].CC1=C(C)C=C2C(=C1)NC1=C(NC(=O)NC1=O)N2C[C@H](O)[C@H](O)[C@H](O)COP(=O)([O-])[O-].CC1=C(C)C=C2C(=C1)NC1=C(NC(=O)NC1=O)N2C[C@H](O)[C@H](O)[C@H](O)COP(=O)([O-])[O-].O=O.O=O.O=O>>[H][C@@]12CC/C3=C(/CC[C@@]4(C)C3=CC[C@]4([H])[C@H](C)CCC=C(C)C)[C@@]1(C)CC[C@H](O)C2(C)C.[H]C(=O)[O-].CC1=C(C)C=C2C(=C1)/N=C1/C(=O)[N-]C(=O)N=C1N2C[C@H](O)[C@H](O)[C@H](O)COP(=O)([O-])[O-].CC1=C(C)C=C2C(=C1)/N=C1/C(=O)[N-]C(=O)N=C1N2C[C@H](O)[C@H](O)[C@H](O)COP(=O)([O-])[O-].CC1=C(C)C=C2C(=C1)/N=C1/C(=O)[N-]C(=O)N=C1N2C[C@H](O)[C@H](O)[C@H](O)COP(=O)([O-])[O-].[H]O[H].[H]O[H].[H]O[H].[H]O[H].[H+].[H+].[H+].[H+]
Status: approved, chemically balanced.
Gene Ontology function: GO:0008398 sterol 14-demethylase activity
Cross-references: MetaCyc RXN3O-130; KEGG R05640
Comment: Multi-step reaction: RHEA:75103 + RHEA:75107 + RHEA:75111
Specific form of: a 14alpha-methyl steroid + 3 reduced [NADPH--hemoprotein reductase] + 3 O2 = a Delta(14) steroid + formate + 3 oxidized [NADPH--hemoprotein reductase] + 4 H2O + 4 H(+) (RHEA:54028)

Enzymes curated in Swiss-Prot (30 proteins, 26 organisms):
- Aspergillus fumigatus (strain ATCC MYA-4609 / CBS 101355 / FGSC A1100 / Af293) (Neosartorya fumigata): cyp51B, Sterol 14-alpha demethylase cyp51B (E9QY26; physiological direction left-to-right; experimental; PMID:18191972, PMID:26269599, PMID:26459890, PMID:29439966); cyp51A, Sterol 14-alpha demethylase cyp51A (Q4WNT5; physiological direction left-to-right; experimental; PMID:18191972, PMID:26459890, PMID:29439966)
- Candida albicans (strain SC5314 / ATCC MYA-2876) (Yeast): ERG11, Lanosterol 14-alpha demethylase (P10613; physiological direction left-to-right; experimental; PMID:10393548, PMID:28258218, PMID:8647850, PMID:9559662)
- Danio rerio (Zebrafish) (Brachydanio rerio): cyp51, Lanosterol 14-alpha demethylase (Q1JPY5; physiological direction left-to-right; experimental; PMID:24361620)
- Homo sapiens (Human): CYP51A1, Lanosterol 14-alpha demethylase (Q16850; physiological direction left-to-right; experimental; PMID:20149798, PMID:9559662)
- Mus musculus (Mouse): Cyp51a1, Lanosterol 14-alpha demethylase (Q8K0C4; physiological direction left-to-right; experimental; PMID:21705796)
- Rattus norvegicus (Rat): Cyp51a1, Lanosterol 14-alpha demethylase (Q64654; physiological direction left-to-right; experimental; PMID:10544287, PMID:11328599, PMID:1872829, PMID:3782148, PMID:7665087)
- Saccharomyces cerevisiae (strain ATCC 204508 / S288c) (Baker's yeast): ERG11, Lanosterol 14-alpha demethylase CYP51 (P10614; physiological direction left-to-right; experimental; PMID:105731, PMID:1872829, PMID:369554, PMID:3543000)
- Aspergillus flavus (strain ATCC 200026 / FGSC A1120 / IAM 13836 / NRRL 3357 / JCM 12722 / SRRC 167): cyp51A, Sterol 14-alpha demethylase (B8N2C8; physiological direction left-to-right; by similarity); cyp51B, Sterol 14-alpha demethylase (B8NFL5; physiological direction left-to-right; by similarity); cyp51c, Sterol 14-alpha demethylase (B8NUK6; physiological direction left-to-right; by similarity)
- Aspergillus nomiae NRRL (strain ATCC 15546 / NRRL 13137 / CBS 260.88 / M93): rstn2, Sterol 14-alpha demethylase rstn2 (A0A0L1JEW4; physiological direction left-to-right; by similarity)
- Aspergillus sclerotiorum: resB, Sterol 14-alpha demethylase resB (P0DXU9; physiological direction left-to-right; by similarity)
- Bos taurus (Bovine): CYP51A1, Lanosterol 14-alpha demethylase (Q4PJW3; physiological direction left-to-right; by similarity)
- Candida glabrata (strain ATCC 2001 / BCRC 20586 / JCM 3761 / NBRC 0622 / NRRL Y-65 / CBS 138) (Yeast) (Nakaseomyces glabratus): ERG11, Lanosterol 14-alpha demethylase (P50859; physiological direction left-to-right; by similarity)
- Candida tropicalis (Yeast): ERG11, Lanosterol 14-alpha demethylase (P14263; physiological direction left-to-right; by similarity)
- Cunninghamella elegans: CYP51, Lanosterol 14-alpha demethylase (Q9UVC3; physiological direction left-to-right; by similarity)
- Dictyostelium discoideum (Social amoeba): cyp51, Probable lanosterol 14-alpha demethylase (Q1ZXH9; physiological direction left-to-right; by similarity)
- Eremothecium gossypii (strain ATCC 10895 / CBS 109.51 / FGSC 9923 / NRRL Y-1056) (Yeast) (Ashbya gossypii): ERG11, Lanosterol 14-alpha demethylase (Q759W0; physiological direction left-to-right; by similarity)
- Erysiphe necator (Grape powdery mildew) (Uncinula necator): CYP51, Eburicol 14-alpha-demethylase (O14442; physiological direction left-to-right; by similarity)
- Gibberella zeae (strain ATCC MYA-4620 / CBS 123657 / FGSC 9075 / NRRL 31084 / PH-1) (Wheat head blight fungus) (Fusarium graminearum): CYP51B, Sterol 14-alpha demethylase CYP51A (I1RBR4; physiological direction left-to-right; by similarity); CYP51A, Sterol 14-alpha demethylase CYP51A (I1RJR2; physiological direction left-to-right; by similarity)
- Macaca fascicularis (Crab-eating macaque) (Cynomolgus monkey): CYP51A1, Lanosterol 14-alpha demethylase (Q4R8S6; physiological direction left-to-right; by similarity)
- Mycosarcoma maydis (Corn smut fungus) (Ustilago maydis): ERG11, Lanosterol 14-alpha demethylase (P49602; physiological direction left-to-right; by similarity)
- Penicillium italicum (Blue mold): CYP51, Eburicol 14-alpha-demethylase (Q12664; physiological direction left-to-right; by similarity)
- Pichia kudriavzevii (Yeast) (Issatchenkia orientalis): CYP51, Lanosterol 14-alpha demethylase (Q02315; physiological direction left-to-right; by similarity)
- Pongo abelii (Sumatran orangutan) (Pongo pygmaeus abelii): CYP51A1, Lanosterol 14-alpha demethylase (Q5RE72; physiological direction left-to-right; by similarity)
- Pyrenophora dematioidea (Helminthosporium dematioideum): ORF1, Sterol 14-alpha demethylase (P0DXV0; physiological direction left-to-right; by similarity)
- Schizosaccharomyces pombe (strain 972 / ATCC 24843) (Fission yeast): erg11, Lanosterol 14-alpha demethylase erg11 (Q09736; physiological direction left-to-right; by similarity)
- Sus scrofa (Pig): CYP51A1, Lanosterol 14-alpha demethylase (O46420; physiological direction left-to-right; by similarity)

Literature: PMID:11328599, PMID:10544287, PMID:20149798
